# deoxycytidine aminohydrolase
KEGG reaction R02485

Equation:
Deoxycytidine + H2O <=> Deoxyuridine + Ammonia

Compounds:
  H2O (C00001, H2O)
  Ammonia (C00014, NH3)
  Deoxyuridine (C00526, C9H12N2O5)
  Deoxycytidine (C00881, C9H13N3O4)

Substrate-product pairs:
  Deoxyuridine / Deoxycytidine (RC00074)

Pathways:
  Pyrimidine metabolism (map00240)
  Metabolic pathways (map01100)
  Nucleotide metabolism (map01232)

Enzymes:
  3.5.4.15 guanosine deaminase (EC 3.5.4.5)

Orthologs:
  cytidine deaminase (cdd, CDA, K01489): human CDA; budding yeast CDD1; Arabidopsis CDA1, AT4G29570, AT4G29600, AT4G29610, AT4G29620, AT4G29630, AT4G29640; E. coli cdd
  cytidine deaminase (CDADC1, K28865): human CDADC1

Cross-references:
  RHEA: 13436
